Organism: Homo sapiens
Source: PhosphoSitePlus regulatory sites

Modified sites with a known effect (4):
- T412 phosphorylation: DESLPANtPLRKGGT | domain PP1_bind | function: molecular association, regulation; intracellular localization; phosphorylation | process: cell cycle regulation; chromatin organization, altered | protein binding: PPP1CC (disrupted); NUP153 (disrupted); KPNB1 (disrupted) | PMID 21820363
- S893 phosphorylation: SETKVRRsTRLQKDL | function: molecular association, regulation | process: cell cycle regulation | protein binding: H3 (disrupted); H2A.1 (disrupted) | PMID 23746640
- S977 phosphorylation: EPGKRRKsFCISTLA | function: molecular association, regulation | process: cell cycle regulation; chromatin organization, altered | protein binding: PPP1CC (disrupted) | note: regulation chromosome condesation rate | PMID 32938714
- S981 phosphorylation: RRKSFCIsTLANTKA | function: molecular association, regulation | process: cell cycle regulation; chromatin organization, altered | protein binding: PPP1CC (disrupted) | note: regulation chromosome condesation rate | PMID 32938714

Protein: CDCA2 (cell division cycle associated 2)
UniProt: Q69YH5
